Organism: Bacillus subtilis 168
Source: SubtiWiki

Genes in order:
1. pftA (BSU_28910): pyruvate transporter
2. pftB (BSU_28900): pyruvate transporter

Repressed by: ccpA, kre
Activated by: lytT

Operon: pftA to pftB operon
